PEP8 (SGD:S000003589)
GO-CAM causal activity model. Organism: Saccharomyces cerevisiae S288C.

Annotated activities:
- PEP8 has cargo receptor activity [PMID 28362258]
- PEP8 acts in retrograde transport, endosome to Golgi [PMID 9700157]
- PEP8 acts in protein retention in Golgi apparatus [PMID 8649377]
Other statements:
- PEP8 (located in cytoplasm) [PMID 22842922]
- PEP8 (located in endosome) [PMID 9700157]
- PEP8 (located in fungal-type vacuole membrane) [PMID 22842922]
- PEP8 (part of retromer complex) [PMID 9700157]
- PEP8 (part of retromer, cargo-selective complex) [PMID 9700157]